EC 1.1.1.425: levoglucosan dehydrogenase

Other names: 1,6-anhydro-beta-D-glucose dehydrogenase
Class: Oxidoreductases (EC 1.-.-.-) > Acting on the CH-OH group of donors (EC 1.1.-.-) > With NAD(+) or NADP(+) as acceptor (EC 1.1.1.-)
Reaction catalysed:
- levoglucosan + NAD(+) = 3-dehydrolevoglucosan + NADH + H(+)
Rhea reactions: levoglucosan + NAD(+) = 3-dehydrolevoglucosan + NADH + H(+) (RHEA:62392)
Comments:
- Levoglucosan is formed from the pyrolysis of carbohydrates such as starch and cellulose and is an important molecular marker for pollution from biomass burning.
- This enzyme is present only in bacteria, and has been characterized from Arthrobacter sp. I-552 and Pseudarthrobacter phenanthrenivorans. cf. EC 2.7.1.232.

Swiss-Prot proteins (1 in 1 organisms):
- Pseudarthrobacter phenanthrenivorans (strain DSM 18606 / JCM 16027 / LMG 23796 / Sphe3) (Arthrobacter phenanthrenivorans): lgdh (F0M433)
